probable DNA binding protein (PA3940)

Organism: Pseudomonas aeruginosa PAO1
Location: Cytoplasmic
Specific function: DNA binding